RAB39A (Homo sapiens): relations recorded in Comparative Toxicogenomics Database

RAB39A is affected by BKM120 [PMID 36139627]; acrylamide [PMID 32763439]; benzo[a]pyrene [PMID 27901495]; silicon dioxide [PMID 25895662]; sotorasib [PMID 36139627]; trametinib [PMID 36139627].